MNXR184552: carboxymethylcellulase

Reaction: 2 CMC-dextrins = Carboxymethylcellulose + H2O
Not balanced or not checked.
Compounds:
- CMC-dextrins (MNXM1091399; seedM:cpd36405), C32H44O27*2, charge -4, SMILES [*][C@H]1[C@H](O)[C@@H](O)[C@H](O[C@H]2[C@H](OCC(=O)[O-])[C@@H](O)[C@H](O[C@H]3[C@H](O)[C@@H](OCC(=O)[O-])[C@H](O[C@H]4[C@H](O)[C@@H](O)[C@H]([*])O[C@@H]4COCC(=O)[O-])O[C@@H]3CO)O[C@@H]2CO)O[C@@H]1COCC(=O)[O-]
- Carboxymethylcellulose (MNXM1091479; seedM:cpd37186), C32H44O27*2, charge -4, SMILES [*][C@H]1[C@H](O)[C@@H](O)[C@H](O[C@H]2[C@H](OCC(=O)[O-])[C@@H](O)[C@H](O[C@H]3[C@H](O)[C@@H](OCC(=O)[O-])[C@H](O[C@H]4[C@H](O)[C@@H](O)[C@H]([*])O[C@@H]4COCC(=O)[O-])O[C@@H]3CO)O[C@@H]2CO)O[C@@H]1COCC(=O)[O-]
- H2O (WATER; mnx:WATER), H2O, charge 0, SMILES [H]O[H]
EC numbers: 3.2.1.203 (carboxymethylcellulase)

The same reaction in each source database:
- ModelSEED rxn42337: H2O + Carboxymethylcellulose = 2 CMC-dextrins
